Pathway: L-arginine degradation via AST pathway
Organism: Legionella pneumophila (strain Corby)

Class: Amino-acid degradation

Sub-pathway: L-glutamate and succinate from L-arginine
Step 2 of 5: N-succinylarginine dihydrolase, gene astB (LPC_1137), UniProt A5ICK4, EC 3.5.3.23
  N(2)-succinyl-L-arginine + 2 H2O + 2 H(+) = N(2)-succinyl-L-ornithine + 2 NH4(+) + CO2 [RHEA:19533]
  Evidence for the pathway: by sequence model
Step 4 of 5: N-succinylglutamate 5-semialdehyde dehydrogenase, gene astD (LPC_1136), UniProt A5ICK3, EC 1.2.1.71
  N-succinyl-L-glutamate 5-semialdehyde + NAD(+) + H2O = N-succinyl-L-glutamate + NADH + 2 H(+) [RHEA:10812]
  Function: Catalyzes the NAD-dependent reduction of succinylglutamate semialdehyde into succinylglutamate.
  Evidence for the pathway: by sequence model
